MNXR150409: 2-polyprenylphenol,NADPH:oxygen oxidoreductase (6-hydroxylating)

Reaction: NADP(+) + 3-Polyprenylcatechol + H2O = O2 + 2-Polyprenylphenol + NADPH
Not balanced or not checked.
Compounds:
- NADP(+) (MNXM5; chebi:58349), C21H25N7O17P3, charge -3, SMILES NC(=O)C1=CC=C[N+]([C@@H]2O[C@H](COP(=O)([O-])OP(=O)([O-])OC[C@H]3O[C@@H](N4C=NC5=C4N=CN=C5N)[C@H](OP(=O)([O-])[O-])[C@@H]3O)[C@@H](O)[C@H]2O)=C1
- 3-Polyprenylcatechol (MNXM739370; seedM:cpd17676)
- H2O (WATER; mnx:WATER), H2O, charge 0, SMILES [H]O[H]
- O2 (MNXM735438; chebi:15379), O2, charge 0, SMILES O=O
- 2-Polyprenylphenol (MNXM738039; seedM:cpd12780)
- NADPH (MNXM738702; chebi:57783), C21H26N7O17P3, charge -4, SMILES NC(=O)C1=CN([C@@H]2O[C@H](COP(=O)([O-])OP(=O)([O-])OC[C@H]3O[C@@H](N4C=NC5=C4N=CN=C5N)[C@H](OP(=O)([O-])[O-])[C@@H]3O)[C@@H](O)[C@H]2O)C=CC1

The same reaction in each source database:
- ModelSEED rxn14385 (2-polyprenylphenol,NADPH:oxygen oxidoreductase (6-hydroxylating); R08768): NADPH + O2 + H+ + 2-Polyprenylphenol = H2O + NADP + 3-Polyprenylcatechol
- ModelSEED rxn32466 (2-polyprenylphenol,NADPH:oxygen oxidoreductase (6-hydroxylating); rxn1022_m): NADPH + O2 + H+ + 2-Polyprenylphenol = H2O + NADP + 3-Polyprenylcatechol
